Kinase: CDK5 (cyclin dependent kinase 5)
Species: Bos taurus
Database: PhosphoSitePlus kinase-substrate dataset
Notation: residue and position, then seven residues on each side, with modifiable residues in lower case

Substrates (1):
- SYN1 (synapsin I): S553 TRPPAsPsPQRQAGP (in vitro, human kinase); S553 TRPPAsPsPQRQAGP (in vitro)
